Adenosylcobalamin biosynthesis in Cereibacter sphaeroides (strain ATCC 17025 / ATH 2.4.3) (Rhodobacter sphaeroides)

Class: Cofactor biosynthesis

Member: Cobyric acid synthase, gene cobQ (Rsph17025_0384), UniProt A4WPH6
  Function: Catalyzes amidations at positions B, D, E, and G on adenosylcobyrinic A,C-diamide. NH(2) groups are provided by glutamine, and one molecule of ATP is hydrogenolyzed for each amidation.
  Evidence for the pathway: by sequence model
